Proposed biosynthetic pathway of granatane alkaloid formation in Punica grantum
Improved Synthesis of N-Methylcadaverine. Kayla N. Anderson, et al. Molecules. 2018 May;23(5):1216. PMC6100435, F2

Proposed biosynthetic pathway of granatane alkaloid formation in Punica grantum []. The abbreviations above the arrows correspond with the presumed enzymes in the granatane pathway. LDC—lysine decarboxylase, CMT—cadaverine methyl-transferase, MCO—methylcadaverine oxidase, PKS—polyketide synthase P450—Cytochrome P450.
